Reaction: 2 CMP-3-deoxy-D-manno-octulosonate + 2,3,2'3'-Tetrakis(3-hydroxytetradecanoyl)-D-glucosaminyl-1,6-beta-D- glucosamine 1,4'-bisphosphate <-> 2 CMP + Di[3-deoxy-D-manno-octulosonyl]-lipid IV(A) (SABIO-RK)
MetaNetX Reaction: MNXR172382